# Beta-hexosaminidase (gene NAGA, UniProt Q8J2T0, HMDBP13968); also called AoHEX, Beta-N-acetylglucosaminidase, Beta-N-acetylhexosaminidase, Hex

Organism: Aspergillus oryzae
EC: 3.2.1.52
Specific function: Selectively hydrolyzes GlcNAcbeta(1->4)GlcNAc (N,N'-diacetylchitobiose) and Gal-NAcbeta(1->4)GlcNAc, but not their C-2 epimers GlcNAcbeta(1->4)ManNAc or Gal-NAcbeta(1->4)ManNAc. However, hydrolyzes both GlcNAcbeta(1->6)GlcNAc and GlcNAcbeta(1->6)ManNAc (Ref.7). Part of the binary chitinolytic system. Involved in hydrolyzation of chitobiose and higher chito-oligomers (produced from cell wall chitin by endochitinases), thus contributing to the formation of germ tubes, fruit-bodies and septa during hyphenation (Probable). Hydrolyzes synthetic substrate p-nitrophenyl-beta-N-acetyl-D-glucosaminide (pNP-GlcNAc) (PubMed:17302431, PubMed:12723619, Ref.7). Hydrolyzes synthetic substrate p-nitrophenyl-beta-N-acetyl-D-galactosaminide (pNP-GalNAc) (PubMed:12723619). Hydrolyzes chromogenic substrate 4-nitrophenyl-2-acetamido-2-deoxyglucopyranoside (PubMed:21505251, PubMed:17509134, PubMed:29239122).
Domains: Glyco_hydro_20 (PF00728), Glycohydro_20b2 (PF14845)

## Gene Ontology
Biological process: carbohydrate metabolic process
Molecular function: beta-N-acetylhexosaminidase activity; N-acetyl-beta-D-galactosaminidase activity

## References
PMID 15494009, PMID 17302431, PMID 12723619, PMID 28865010, PMID 17509134, PMID 12681926, PMID 29239122